Organism: Mus musculus
Source: miRTarBase
Content: experimentally tested microRNA to target interactions; genes are those of the organism named

Weak evidence from HITS-CLIP聽, PMID 24038734 (1):
Map1b

microRNA: hsa-miR-5195-3p
